Pathway figure: Schematic diagram of MPS-1 mediated leptin-induced CRC via activation of JNK/c-Jun signaling pathway
Paper: Metallopanstimulin-1 (MPS-1) mediates the promotion effect of leptin on colorectal cancer through activation of JNK/c-Jun signaling pathway. Dongxing Cao, et al. Cell Death Dis. 2019 Sep;10(9):655. PMC6736844, F7
Text mining of the figure suggests these Homo sapiens genes: MAPK8, MAPK10, JUN, RPS27, MAPK9
